zileuton
Homo sapiens, Comparative Toxicogenomics Database, MeSH C063449

Zileuton results in decreased activity of protein:
- ALOX5 (PMID 10377029)
- CYP1A2 (PMID 14570767)
- CYP3A4 (PMID 15482930)

Zileuton results in increased activity of protein:
- CASP3, CASP7 (PMID 22700542)
- HSD11B2 (PMID 10377029)

Zileuton results in decreased secretion of protein:
- IL6 (PMID 20436887)

Interactions in context:
- ABCC1 gene SNP affects the susceptibility to zileuton (PMID 19214143)
- zileuton inhibits the reaction [Tetrachlorodibenzodioxin results in increased expression of ACTA2 protein] (PMID 27697457)
- zileuton metabolite binds to and results in increased alkylation of ALB protein (PMID 17944539)
- ALOX5 gene SNP affects the susceptibility to zileuton (PMID 19214143)
- zileuton inhibits the reaction [ALOX5 protein promotes the reaction [lipopolysaccharide, E. coli O26-B6 results in increased abundance of Leukotriene B4]] (PMID 15501964)
- zileuton inhibits the reaction [ALOX5 protein promotes the reaction [lysophosphatidic acid results in increased abundance of Hydrogen Peroxide]] (PMID 10698703)
- zileuton inhibits the reaction [ALOX5 protein results in increased metabolism of Arachidonic Acid] (PMID 18295198)
- zileuton inhibits the reaction [ALOX5 protein results in increased susceptibility to [Histamine results in increased abundance of Leukotriene B4]] (PMID 9609743)
- zileuton inhibits the reaction [L 708714 binds to ALOX5 protein] (PMID 7577949)
- [zileuton results in decreased activity of ALOX5 protein] inhibits the reaction [Calcimycin results in increased abundance of Platelet Activating Factor] (PMID 8387780)
- [zileuton results in decreased activity of ALOX5 protein] inhibits the reaction [N-Formylmethionine Leucyl-Phenylalanine results in increased abundance of Leukotriene C4] (PMID 9495842)
- [zileuton results in decreased activity of ALOX5 protein] which affects the abundance of Arachidonic Acid (PMID 9495842)
- [zileuton results in decreased activity of ALOX5 protein] which results in decreased abundance of Leukotriene B4 (PMID 11286996, 1781415)
- [zileuton results in decreased activity of ALOX5 protein] which results in decreased abundance of Leukotriene C4 (PMID 10764316)
- [zileuton results in decreased activity of ALOX5 protein] which results in decreased abundance of Leukotriene D4 (PMID 10764316)
- [zileuton results in decreased activity of ALOX5 protein] which results in decreased abundance of Leukotriene E4 (PMID 10764316, 8621850)
- [zileuton results in decreased activity of ALOX5 protein] which results in decreased susceptibility to Arachidonic Acid (PMID 7592874)
- Palmitic Acid promotes the reaction [zileuton results in increased activity of CASP3 protein] (PMID 22700542)
- Palmitic Acid promotes the reaction [zileuton results in increased activity of CASP7 protein] (PMID 22700542)
- Leukotriene B4 inhibits the reaction [zileuton inhibits the reaction [Histamine results in increased expression of CXCL8 protein]] (PMID 9609743)
- zileuton inhibits the reaction [Histamine results in increased expression of CXCL8 mRNA] (PMID 9609743)
- zileuton inhibits the reaction [Histamine results in increased expression of CXCL8 protein] (PMID 9609743)
- zileuton inhibits the reaction [CYP1A2 protein results in increased metabolism of Phenacetin] (PMID 14570767)
- zileuton inhibits the reaction [Leukotriene D4 results in increased secretion of [IL12A protein binds to IL12B protein]] (PMID 19118273)
- zileuton inhibits the reaction [Endotoxins results in increased expression of IL6 protein] (PMID 7496871)
- zileuton inhibits the reaction [Leukotriene D4 results in increased secretion of IL6 protein] (PMID 19118273)
- zileuton binds to and results in decreased activity of PTAFR protein (PMID 11529688)
- zileuton inhibits the reaction [Platelet Activating Factor binds to PTAFR protein] (PMID 11529688)
- zileuton inhibits the reaction [N-Formylmethionine Leucyl-Phenylalanine results in increased expression of SELP protein] (PMID 11116075)
- zileuton inhibits the reaction [Endotoxins results in increased expression of TNF protein] (PMID 7496871)
- zileuton inhibits the reaction [Leukotriene D4 results in increased secretion of TNF protein] (PMID 19118273)

Effects on cell and tissue processes:
- [BCR protein mutant form co-treated with zileuton] results in increased apoptotic process, in K562 Cells (PMID 23211037)
- zileuton inhibits the reaction [Tetrachlorodibenzodioxin results in increased cell migration], in Fetus, Lung, Fibroblasts, Cell Line (PMID 27697457)
- [zileuton co-treated with BCR protein mutant form] results in decreased cell population proliferation, in K562 Cells (PMID 23211037)
- [zileuton co-treated with BCR protein] results in decreased cell population proliferation, in K562 Cells (PMID 23211037)
- zileuton inhibits the reaction [N-arachidonoylalanine results in decreased cellular metabolic process], in Hypopharynx, Cell Line, Tumor (PMID 27411387)
- zileuton inhibits the reaction [N-arachidonoylalanine results in decreased cellular metabolic process], in Larynx, Cell Line, Tumor (PMID 27411387)
- zileuton inhibits the reaction [synaptamide results in decreased cellular metabolic process], in Hypopharynx, Cell Line, Tumor (PMID 27411387)
- zileuton inhibits the reaction [synaptamide results in decreased cellular metabolic process], in Larynx, Cell Line, Tumor (PMID 27411387)
- zileuton results in decreased leukotriene B4 biosynthetic process, in Neutrophils (PMID 23238474)
- zileuton results in decreased leukotriene B4 biosynthetic process, in Blood (PMID 23238474)
